EC 4.1.1.43: phenylpyruvate decarboxylase (BRENDA) (part 1 of 2)
Reaction: phenylpyruvate = phenylacetaldehyde + CO2
Class: Lyases > Carbon-carbon lyases > Carboxy-lyases
Synonyms: Decarboxylase, phenylpyruvate, KDC, PPDC, phenyl/indolepyruvate decarboxylase, phenylpyruvate decarboxylase, YDR380W, ARO10, PpdA
BRENDA pathways: phenylalanine metabolism; tryptophan metabolism
KEGG pathways: Phenylalanine metabolism; Tryptophan metabolism
MetaCyc pathways: L-methionine degradation III; L-phenylalanine degradation II (anaerobic); L-phenylalanine degradation III; L-tryptophan degradation VIII (to tryptophol); indole-3-acetate biosynthesis VI (bacteria)

Protein:
- Nocardia sp., Nocardia sp. 239, Brevibacterium linens, Brevibacterium linens 47, Acinetobacter calcoaceticus, Aspergillus niger, Meyerozyma guilliermondii, Azospirillum brasilense, Saccharomyces cerevisiae, Azospirillum brasilense SM, no activity in Pseudomonas fluorescens, no activity in Pseudomonas fluorescens Psd, Komagataella pastoris, Komagataella pastoris GS115, Penicillium chrysogenum, Brettanomyces bruxellensis, Brettanomyces bruxellensis GDB 248, Saccharomyces cerevisiae YPH499 [De Boer 1988, Lee C.W.; Desmazeaud 1986, Barrowman 1985, Kishore 1976, Gopalakrishna 1976, Versees 2007a, Spaepen 2007, Versees 2007b, Hwang 2008, Kochar 2011, Kang 2014, Veiga 2012, de Souza Liberal 2012, Kim 2014]
- SC 13940, SC 13914, SC 16157, SC 16154, SC 16012, SC 16376, SC 16013; Pseudomonas putida [Guo 1999]
- SC 16386; Achromobacter eurydice, Achromobacter eurydice SC 16386 [Guo 1999, Guo 2001]
- SC 16387; Pseudomonas chlororaphis subsp. aurantiaca, Pseudomonas chlororaphis subsp. aurantiaca SC 16387, Thauera aromatica, Thauera aromatica SC 16387 [Guo 1999]
- other name: Achromobacter eurydice; Acinetobacter sp. [Fujioka 1970, Asakawa 1968]
- wild-type and mutant strains CEN.PK 113-7D, CEN.PK 608-4B, CEN.PK 555-4A, CEN.PK 609-11A, CEN.PK 632-3B8; Saccharomyces cerevisiae [Vuralhan 2003]
- A0A222AKA3 (alpha subunit); Streptomyces virginiae [Xu 2017]
- ARO10 (Q06408); Saccharomyces cerevisiae [Kneen 2011]
- pdcA (Q2UKV4) (cf. EC 4.1.1.1); Aspergillus oryzae [Masuo 2015]

Natural substrates and products:
- double mutants blocked in both phenylalanine dehydrogenase and phenylpyruvate decarboxylase completely fail to catabolize Phe; Nocardia sp., Nocardia sp. 239 [De Boer 1988]
- enzyme is involved in Phe catabolism; Nocardia sp., Nocardia sp. 239, Brevibacterium linens, Brevibacterium linens 47 [De Boer 1988, Lee C.W.; Desmazeaud 1986]
- strictly inducible enzyme; Aspergillus niger [Kishore 1976]
- Phenylpyruvate -> Phenylacetaldehyde + CO2; Komagataella pastoris, Komagataella pastoris GS115, Penicillium chrysogenum, Brettanomyces bruxellensis, Brettanomyces bruxellensis GDB 248 [Kang 2014, Veiga 2012, de Souza Liberal 2012]
- Phenylpyruvate -> Phenylacetaldehyde + CO2 (first step in the Ehrlich pathway); Saccharomyces cerevisiae [Vuralhan 2003]

Substrates and products:
- PPDC is essentially unable to utilize pyruvate and 3-indoleglyoxylic acid; Saccharomyces cerevisiae [Kneen 2011]
- completely inactive toward benzoylformate; Azospirillum brasilense [Versees 2007a]
- no activity with benzoylformate and indole-glyoxylic acid; Azospirillum brasilense [Spaepen 2007]
- the acyloic condensation yield decreases with increasing chain length for straigth chain aliphatic aldehydes from 76% for acetaldehyde to 42% for valeraldehyde, using longer chain aldehydes, aromatic aldehydes, bromoacetaldehyde, bromopropionaldehyde and acrolin, either none or negligible amounts of the acyloin products are obtained; Achromobacter eurydice, Achromobacter eurydice SC 16386 [Guo 2001]
- 2-ketohexanoic acid -> pentanal + CO2 (1% activity compared to phenylpyruvate); Azospirillum brasilense [Spaepen 2007]
- 2-oxo-4-phenylbutanoic acid -> ? (9% activity compared to phenylpyruvate); Saccharomyces cerevisiae [Kneen 2011]
- 2-Oxo-gamma-ethylthiobutanoate -> beta-Ethiopropanal + CO2; Acinetobacter sp. [Fujioka 1970]
- 2-Oxo-gamma-ethylthiobutanoate -> beta-Ethiopropanal + CO2 (at approximately 30% of the activity with phenylpyruvate); Acinetobacter sp. [Asakawa 1968]
- 2-Oxo-isohexanoate -> ? (at approximately 5% of the activity with phenylpyruvate); Acinetobacter sp. [Asakawa 1968]
- 2-oxobutanoic acid -> ? (0.2% activity compared to phenylpyruvate); Saccharomyces cerevisiae [Kneen 2011]
- 2-Oxohexanoate -> Pentanal + CO2; Acinetobacter sp. [Fujioka 1970]
- 2-Oxohexanoate -> Pentanal + CO2 (at approximately 31% of the activity with phenylpyruvate); Acinetobacter sp. [Asakawa 1968]
- 2-oxohexanoic acid -> ? (6% activity compared to phenylpyruvate); Saccharomyces cerevisiae [Kneen 2011]
- 2-oxopentanoic acid -> ? (1% activity compared to phenylpyruvate); Saccharomyces cerevisiae [Kneen 2011]
- 3-methyl-2-oxobutanoic acid -> ? (1% activity compared to phenylpyruvate); Saccharomyces cerevisiae [Kneen 2011]
- 3-methyl-2-oxopentanoic acid -> ? (2% activity compared to phenylpyruvate); Saccharomyces cerevisiae [Kneen 2011]
- 4-hydroxyphenylpyruvate -> 4-hydroxyphenylacetaldehyde + CO2 (63% activity compared to phenylpyruvate); Saccharomyces cerevisiae [Kneen 2011]
- 4-methyl-2-oxopentanoic acid -> ? (6% activity compared to phenylpyruvate); Saccharomyces cerevisiae [Kneen 2011]
- 4-methylthio-2-oxobutanoate -> beta-methiopropanal + CO2; Acinetobacter sp. [Fujioka 1970]
- 4-methylthio-2-oxobutanoate -> beta-methiopropanal + CO2 (at approximately 23% of the activity with phenylpyruvate); Acinetobacter sp. [Asakawa 1968]
- 4-methylthio-2-oxobutanoic acid -> ? (6% activity compared to phenylpyruvate); Saccharomyces cerevisiae [Kneen 2011]
- 4-phenyl-2-oxobutanoic acid -> 3-phenylpropanal + CO2 (2.3% activity compared to phenylpyruvate); Azospirillum brasilense [Spaepen 2007]
- 5-phenyl-2-oxopentanoic acid -> 4-phenylbutanal + CO2 (110% activity compared to phenylpyruvate); Azospirillum brasilense [Spaepen 2007]
- benzoylformic acid -> ? (0.2% activity compared to phenylpyruvate); Saccharomyces cerevisiae [Kneen 2011]
- indole-3-pyruvate -> indoleacetaldehyde + CO2 (10.4% activity compared to phenylpyruvate); Azospirillum brasilense [Spaepen 2007]
- indole-3-pyruvate -> indoleacetaldehyde + CO2 (preferred substrate, 100% activity); Saccharomyces cerevisiae [Kneen 2011]
- indole-3-pyruvic acid + acetaldehyde -> 3-hydroxy-1-(3-indoyl)-2-butanone; Achromobacter eurydice [Guo 2001]
- indolepyruvate -> indoleacetaldehyde + CO2; Azospirillum brasilense, Azospirillum brasilense SM [Versees 2007b, Kochar 2011]
- indolepyruvate -> indoleacetaldehyde + CO2 (higher affinity for indolepyruvate than for phenylpyruvate but a 10fold higher specificity for the latter); Azospirillum brasilense [Versees 2007a]
- Indolepyruvate -> Indoleethanal + CO2; Acinetobacter sp. [Fujioka 1970]
- Indolepyruvate -> Indoleethanal + CO2 (at 48% of the activity with phenylpyruvate); Acinetobacter sp. [Asakawa 1968]
- L-phenylalanine -> phenylacetic acid + CO2; Azospirillum brasilense [Versees 2007b]
- L-tryptophan -> indole-acetic acid + CO2; Azospirillum brasilense [Versees 2007b]
- phenylpyruvate + acetaldehyde -> 3-hydroxy-1-phenyl-2-butanone; Pseudomonas putida [Guo 1999]
- phenylpyruvate + acetaldehyde -> 3-hydroxy-1-phenyl-2-butanone (stereoselective); Pseudomonas chlororaphis subsp. aurantiaca, Achromobacter eurydice, Achromobacter eurydice SC 16386, Pseudomonas chlororaphis subsp. aurantiaca SC 16387 [Guo 1999]
- phenylpyruvate + acetaldehyde -> 3-hydroxy-1-phenyl-2-butanone (stereoselective, best yields of 34-35% is obtained at acetaldehyde concentrations of 50-100 mM with 5 mM concentration of phenylpyruvate using the crude cell extract); Achromobacter eurydice, Achromobacter eurydice SC 16386 [Guo 2001]
- phenylpyruvate + n-butyraldehyde -> 3-hydroxy-1-phenyl-2-hexanone; Achromobacter eurydice, Achromobacter eurydice SC 16386 [Guo 2001]
- phenylpyruvate + pentanal -> 3-hydroxy-1-phenyl-2-heptanone; Achromobacter eurydice, Achromobacter eurydice SC 16386 [Guo 2001]
- phenylpyruvate + propionaldehyde -> 3-hydroxy-1-phenyl-2-pentanone; Achromobacter eurydice, Achromobacter eurydice SC 16386 [Guo 2001]
- Phenylpyruvate -> Phenylacetaldehyde + CO2; Nocardia sp., Nocardia sp. 239, Brevibacterium linens, Brevibacterium linens 47, Acinetobacter calcoaceticus, Aspergillus niger, Meyerozyma guilliermondii, Acinetobacter sp., Saccharomyces cerevisiae, Azospirillum brasilense, Streptomyces virginiae, Aspergillus oryzae [De Boer 1988, Lee C.W.; Desmazeaud 1986, Barrowman 1985, Kishore 1976, Gopalakrishna 1976, Fujioka 1970, Asakawa 1968, Vuralhan 2003, Versees 2007b, Hwang 2008, Xu 2017, Masuo 2015]
- Phenylpyruvate -> Phenylacetaldehyde + CO2 (100% activity); Azospirillum brasilense [Spaepen 2007]
- Phenylpyruvate -> Phenylacetaldehyde + CO2 (converts phenylpyruvate with a 10fold higher specificity than indolepyruvate despite a slightly higher affinity for the latter); Azospirillum brasilense [Versees 2007a]
- Phenylpyruvate -> Phenylacetaldehyde + CO2 (preferred substrate, 100% activity); Saccharomyces cerevisiae [Kneen 2011]
- pyruvic acid -> ? (0.02% activity compared to phenylpyruvate); Saccharomyces cerevisiae [Kneen 2011]

Cofactors:
- thiamine diphosphate; Streptomyces virginiae [Xu 2017]
- thiamine diphosphate (0.1 mM); Azospirillum brasilense [Spaepen 2007]
- thiamine diphosphate (Km: 0.0013-0.0017 mM); Acinetobacter sp. [Fujioka 1970, Asakawa 1968]
- thiamine diphosphate (dependent); Azospirillum brasilense [Versees 2007b]
- thiamine diphosphate (dependent on); Saccharomyces cerevisiae [Kneen 2011]
- thiamine diphosphate (dependent, PPDC binds two molecules of thiamine diphosphate per dimer); Azospirillum brasilense [Versees 2007a]
- thiamine diphosphate (required); Acinetobacter calcoaceticus [Barrowman 1985]

Metals and ions:
- Mg2+ (required); Acinetobacter sp., Streptomyces virginiae [Fujioka 1970, Asakawa 1968, Xu 2017]
- Mg2+ (required, PPDC binds two molecules of Mg2+ per dimer); Azospirillum brasilense [Versees 2007a]
- Mn2+ (can partially replace Mg2+); Acinetobacter sp. [Fujioka 1970]

Inhibitors (-):
- 2-(1-hydroxyethyl)-3-deaza-thiamine diphosphate; Azospirillum brasilense [Versees 2007b]
- 3-deaza-thiamine diphosphate; Azospirillum brasilense [Versees 2007b]
- Cu2+; Acinetobacter sp. [Fujioka 1970, Asakawa 1968]
- EDTA; Acinetobacter sp. [Fujioka 1970]
- p-hydroxyphenylpyruvate; Acinetobacter sp. [Fujioka 1970]
- PCMB; Acinetobacter sp. [Fujioka 1970, Asakawa 1968]
- Zn2+; Acinetobacter sp. [Fujioka 1970, Asakawa 1968]

KM:
- 0.0051 mM for phenylpyruvate; Acinetobacter sp. [Fujioka 1970, Asakawa 1968]
- 0.03 mM for Indole-3-pyruvate (wild type enzyme, in 100 mM KPO4 buffer (pH 7.0), 1 mM MgSO4, 0.5 mM thiamine diphosphate, at pH 7.0 and 30°C); Saccharomyces cerevisiae [Kneen 2011]
- 0.054 mM for phenylpyruvate (mutant enzyme Q448W, in 100 mM KPO4 buffer (pH 7.0), 1 mM MgSO4, 0.5 mM thiamine diphosphate, at pH 7.0 and 30°C); Saccharomyces cerevisiae [Kneen 2011]
- 0.062 mM for phenylpyruvate (strain CEN.PK 608-4B); Saccharomyces cerevisiae [Vuralhan 2003]
- 0.09 mM for 2-oxo-4-phenylbutanoic acid (wild type enzyme, in 100 mM KPO4 buffer (pH 7.0), 1 mM MgSO4, 0.5 mM thiamine diphosphate, at pH 7.0 and 30°C); Saccharomyces cerevisiae [Kneen 2011]
- 0.09 mM for 4-hydroxyphenylpyruvate (wild type enzyme, in 100 mM KPO4 buffer (pH 7.0), 1 mM MgSO4, 0.5 mM thiamine diphosphate, at pH 7.0 and 30°C); Saccharomyces cerevisiae [Kneen 2011]
- 0.1 mM for phenylpyruvate (strain CEN.PK 113-7D); Saccharomyces cerevisiae [Vuralhan 2003]
- 0.1 mM for phenylpyruvate (wild type enzyme, in 100 mM KPO4 buffer (pH 7.0), 1 mM MgSO4, 0.5 mM thiamine diphosphate, at pH 7.0 and 30°C); Saccharomyces cerevisiae [Kneen 2011]
- 0.13 mM for Indole-3-pyruvate (in 10 mM MES, 2.5 mM MgSO4, 0.1 mM thiamine diphosphate, 0.35 mM NADH, and 0.125 units alcohol dehydrogenase, at pH 6.5 and 30°C); Azospirillum brasilense [Spaepen 2007]
- 0.17 mM for 2-oxohexanoic acid (mutant enzyme M624W, in 100 mM KPO4 buffer (pH 7.0), 1 mM MgSO4, 0.5 mM thiamine diphosphate, at pH 7.0 and 30°C); Saccharomyces cerevisiae [Kneen 2011]
- 0.18 mM for phenylpyruvate (mutant enzyme M624W, in 100 mM KPO4 buffer (pH 7.0), 1 mM MgSO4, 0.5 mM thiamine diphosphate, at pH 7.0 and 30°C); Saccharomyces cerevisiae [Kneen 2011]
- 0.3 mM for 5-phenyl-2-oxopentanoic acid (in 10 mM MES, 2.5 mM MgSO4, 0.1 mM thiamine diphosphate, 0.35 mM NADH, and 0.125 units alcohol dehydrogenase, at pH 6.5 and 30°C); Azospirillum brasilense [Spaepen 2007]
- 0.37 mM for 2-oxopentanoic acid (mutant enzyme M624W, in 100 mM KPO4 buffer (pH 7.0), 1 mM MgSO4, 0.5 mM thiamine diphosphate, at pH 7.0 and 30°C); Saccharomyces cerevisiae [Kneen 2011]
- 0.46 mM for 2-oxohexanoic acid (mutant enzyme Q448W, in 100 mM KPO4 buffer (pH 7.0), 1 mM MgSO4, 0.5 mM thiamine diphosphate, at pH 7.0 and 30°C); Saccharomyces cerevisiae [Kneen 2011]
- 0.48 mM for phenylpyruvate (strain CEN.PK 555-4A); Saccharomyces cerevisiae [Vuralhan 2003]
- 0.54 mM for 2-oxopentanoic acid (mutant enzyme Q448W, in 100 mM KPO4 buffer (pH 7.0), 1 mM MgSO4, 0.5 mM thiamine diphosphate, at pH 7.0 and 30°C); Saccharomyces cerevisiae [Kneen 2011]
- 0.55 mM for 2-oxohexanoic acid (mutant enzyme I335Y, in 100 mM KPO4 buffer (pH 7.0), 1 mM MgSO4, 0.5 mM thiamine diphosphate, at pH 7.0 and 30°C); Saccharomyces cerevisiae [Kneen 2011]
- 0.63 mM for 2-oxopentanoic acid (mutant enzyme I335Y, in 100 mM KPO4 buffer (pH 7.0), 1 mM MgSO4, 0.5 mM thiamine diphosphate, at pH 7.0 and 30°C); Saccharomyces cerevisiae [Kneen 2011]
- 0.64 mM for 4-methylthio-2-oxobutanoic acid (wild type enzyme, in 100 mM KPO4 buffer (pH 7.0), 1 mM MgSO4, 0.5 mM thiamine diphosphate, at pH 7.0 and 30°C); Saccharomyces cerevisiae [Kneen 2011]
- 0.69 mM for 2-oxohexanoic acid (wild type enzyme, in 100 mM KPO4 buffer (pH 7.0), 1 mM MgSO4, 0.5 mM thiamine diphosphate, at pH 7.0 and 30°C); Saccharomyces cerevisiae [Kneen 2011]
- 0.8 mM for phenylpyruvate (mutant enzyme I335Y, in 100 mM KPO4 buffer (pH 7.0), 1 mM MgSO4, 0.5 mM thiamine diphosphate, at pH 7.0 and 30°C); Saccharomyces cerevisiae [Kneen 2011]
- 0.9 mM for 4-methyl-2-oxopentanoic acid (wild type enzyme, in 100 mM KPO4 buffer (pH 7.0), 1 mM MgSO4, 0.5 mM thiamine diphosphate, at pH 7.0 and 30°C); Saccharomyces cerevisiae [Kneen 2011]
- 0.96 mM for 2-oxopentanoic acid (mutant enzyme I335Y/M624W, in 100 mM KPO4 buffer (pH 7.0), 1 mM MgSO4, 0.5 mM thiamine diphosphate, at pH 7.0 and 30°C); Saccharomyces cerevisiae [Kneen 2011]
- 1 mM for 2-oxohexanoic acid (mutant enzyme I335Y/M624W, in 100 mM KPO4 buffer (pH 7.0), 1 mM MgSO4, 0.5 mM thiamine diphosphate, at pH 7.0 and 30°C); Saccharomyces cerevisiae [Kneen 2011]
- 1.08 mM for phenylpyruvate (in 10 mM MES, 2.5 mM MgSO4, 0.1 mM thiamine diphosphate, 0.35 mM NADH, and 0.125 units alcohol dehydrogenase, at pH 6.5 and 30°C); Azospirillum brasilense [Spaepen 2007]
- 1.13 mM for phenylpyruvate (allosteric enzyme, Hill coefficient 4.7, pH 7.5, temperature not specified in the publication); Streptomyces virginiae [Xu 2017]
- 1.91 mM for 4-phenyl-2-oxobutanoic acid (in 10 mM MES, 2.5 mM MgSO4, 0.1 mM thiamine diphosphate, 0.35 mM NADH, and 0.125 units alcohol dehydrogenase, at pH 6.5 and 30°C); Azospirillum brasilense [Spaepen 2007]
- 2.1 mM for 2-oxopentanoic acid (wild type enzyme, in 100 mM KPO4 buffer (pH 7.0), 1 mM MgSO4, 0.5 mM thiamine diphosphate, at pH 7.0 and 30°C); Saccharomyces cerevisiae [Kneen 2011]
- 25 mM for Pyruvic acid (mutant enzyme I335Y, in 100 mM KPO4 buffer (pH 7.0), 1 mM MgSO4, 0.5 mM thiamine diphosphate, at pH 7.0 and 30°C); Saccharomyces cerevisiae [Kneen 2011]
- 3.1 mM for 3-methyl-2-oxopentanoic acid (wild type enzyme, in 100 mM KPO4 buffer (pH 7.0), 1 mM MgSO4, 0.5 mM thiamine diphosphate, at pH 7.0 and 30°C); Saccharomyces cerevisiae [Kneen 2011]
- 5.5 mM for 2-oxobutanoic acid (mutant enzyme M624W, in 100 mM KPO4 buffer (pH 7.0), 1 mM MgSO4, 0.5 mM thiamine diphosphate, at pH 7.0 and 30°C); Saccharomyces cerevisiae [Kneen 2011]
- 5.5 mM for Pyruvic acid (mutant enzyme Q448W, in 100 mM KPO4 buffer (pH 7.0), 1 mM MgSO4, 0.5 mM thiamine diphosphate, at pH 7.0 and 30°C); Saccharomyces cerevisiae [Kneen 2011]
- 5.51 mM for 2-ketohexanoic acid (in 10 mM MES, 2.5 mM MgSO4, 0.1 mM thiamine diphosphate, 0.35 mM NADH, and 0.125 units alcohol dehydrogenase, at pH 6.5 and 30°C); Azospirillum brasilense [Spaepen 2007]
- 6.4 mM for 2-oxobutanoic acid (mutant enzyme I335Y, in 100 mM KPO4 buffer (pH 7.0), 1 mM MgSO4, 0.5 mM thiamine diphosphate, at pH 7.0 and 30°C); Saccharomyces cerevisiae [Kneen 2011]
- 6.4 mM for Pyruvic acid (mutant enzyme M624W, in 100 mM KPO4 buffer (pH 7.0), 1 mM MgSO4, 0.5 mM thiamine diphosphate, at pH 7.0 and 30°C); Saccharomyces cerevisiae [Kneen 2011]
- 7 mM for 2-oxobutanoic acid (mutant enzyme Q448W, in 100 mM KPO4 buffer (pH 7.0), 1 mM MgSO4, 0.5 mM thiamine diphosphate, at pH 7.0 and 30°C); Saccharomyces cerevisiae [Kneen 2011]
- 7.6 mM for 2-oxobutanoic acid (wild type enzyme, in 100 mM KPO4 buffer (pH 7.0), 1 mM MgSO4, 0.5 mM thiamine diphosphate, at pH 7.0 and 30°C); Saccharomyces cerevisiae [Kneen 2011]
- 8.5 mM for 3-methyl-2-oxobutanoic acid (wild type enzyme, in 100 mM KPO4 buffer (pH 7.0), 1 mM MgSO4, 0.5 mM thiamine diphosphate, at pH 7.0 and 30°C); Saccharomyces cerevisiae [Kneen 2011]
- 9.7 mM for Pyruvic acid (wild type enzyme, in 100 mM KPO4 buffer (pH 7.0), 1 mM MgSO4, 0.5 mM thiamine diphosphate, at pH 7.0 and 30°C); Saccharomyces cerevisiae [Kneen 2011]

kcat:
- 0.0055 s-1 for phenylpyruvate (allosteric enzyme, Hill coefficient 4.7, pH 7.5, temperature not specified in the publication); Streptomyces virginiae [Xu 2017]
- 0.04 s-1 for 2-oxobutanoic acid (mutant enzyme M624W, in 100 mM KPO4 buffer (pH 7.0), 1 mM MgSO4, 0.5 mM thiamine diphosphate, at pH 7.0 and 30°C); Saccharomyces cerevisiae [Kneen 2011]
- 0.06 s-1 for 2-oxobutanoic acid (mutant enzyme I335Y, in 100 mM KPO4 buffer (pH 7.0), 1 mM MgSO4, 0.5 mM thiamine diphosphate, at pH 7.0 and 30°C); Saccharomyces cerevisiae [Kneen 2011]
- 0.064 s-1 for Pyruvic acid (mutant enzyme I335Y, in 100 mM KPO4 buffer (pH 7.0), 1 mM MgSO4, 0.5 mM thiamine diphosphate, at pH 7.0 and 30°C); Saccharomyces cerevisiae [Kneen 2011]
- 0.07 s-1 for Indole-3-pyruvate (in 10 mM MES, 2.5 mM MgSO4, 0.1 mM thiamine diphosphate, 0.35 mM NADH, and 0.125 units alcohol dehydrogenase, at pH 6.5 and 30°C); Azospirillum brasilense [Spaepen 2007]
- 0.14 s-1 for Indole-3-pyruvate (mutant enzyme E545L, in 100 mM KPO4 buffer (pH 7.0), 1 mM MgSO4, 0.5 mM thiamine diphosphate, at pH 7.0 and 30°C); Saccharomyces cerevisiae [Kneen 2011]
- 0.21 s-1 for 4-phenyl-2-oxobutanoic acid (in 10 mM MES, 2.5 mM MgSO4, 0.1 mM thiamine diphosphate, 0.35 mM NADH, and 0.125 units alcohol dehydrogenase, at pH 6.5 and 30°C); Azospirillum brasilense [Spaepen 2007]
- 0.29 s-1 for 2-ketohexanoic acid (in 10 mM MES, 2.5 mM MgSO4, 0.1 mM thiamine diphosphate, 0.35 mM NADH, and 0.125 units alcohol dehydrogenase, at pH 6.5 and 30°C); Azospirillum brasilense [Spaepen 2007]
- 0.32 s-1 for Pyruvic acid (mutant enzyme Q448W, in 100 mM KPO4 buffer (pH 7.0), 1 mM MgSO4, 0.5 mM thiamine diphosphate, at pH 7.0 and 30°C); Saccharomyces cerevisiae [Kneen 2011]
- 0.34 s-1 for Pyruvic acid (wild type enzyme, in 100 mM KPO4 buffer (pH 7.0), 1 mM MgSO4, 0.5 mM thiamine diphosphate, at pH 7.0 and 30°C); Saccharomyces cerevisiae [Kneen 2011]
- 0.39 s-1 for 2-oxopentanoic acid (mutant enzyme I335Y/M624W, in 100 mM KPO4 buffer (pH 7.0), 1 mM MgSO4, 0.5 mM thiamine diphosphate, at pH 7.0 and 30°C); Saccharomyces cerevisiae [Kneen 2011]
- 0.41 s-1 for 2-oxohexanoic acid (mutant enzyme I335Y/M624W, in 100 mM KPO4 buffer (pH 7.0), 1 mM MgSO4, 0.5 mM thiamine diphosphate, at pH 7.0 and 30°C); Saccharomyces cerevisiae [Kneen 2011]
- 0.45 s-1 for Pyruvic acid (mutant enzyme M624W, in 100 mM KPO4 buffer (pH 7.0), 1 mM MgSO4, 0.5 mM thiamine diphosphate, at pH 7.0 and 30°C); Saccharomyces cerevisiae [Kneen 2011]
- 0.76 s-1 for 2-oxopentanoic acid (mutant enzyme M624W, in 100 mM KPO4 buffer (pH 7.0), 1 mM MgSO4, 0.5 mM thiamine diphosphate, at pH 7.0 and 30°C); Saccharomyces cerevisiae [Kneen 2011]
- 0.85 s-1 for phenylpyruvate (mutant enzyme I335Y, in 100 mM KPO4 buffer (pH 7.0), 1 mM MgSO4, 0.5 mM thiamine diphosphate, at pH 7.0 and 30°C); Saccharomyces cerevisiae [Kneen 2011]
- 0.96 s-1 for 2-oxohexanoic acid (mutant enzyme M624W, in 100 mM KPO4 buffer (pH 7.0), 1 mM MgSO4, 0.5 mM thiamine diphosphate, at pH 7.0 and 30°C); Saccharomyces cerevisiae [Kneen 2011]
- 1.2 s-1 for phenylpyruvate (mutant enzyme M624W, in 100 mM KPO4 buffer (pH 7.0), 1 mM MgSO4, 0.5 mM thiamine diphosphate, at pH 7.0 and 30°C); Saccharomyces cerevisiae [Kneen 2011]
- 1.3 s-1 for 2-oxohexanoic acid (mutant enzyme Q448W, in 100 mM KPO4 buffer (pH 7.0), 1 mM MgSO4, 0.5 mM thiamine diphosphate, at pH 7.0 and 30°C); Saccharomyces cerevisiae [Kneen 2011]
- 1.7 s-1 for 2-oxo-4-phenylbutanoic acid (wild type enzyme, in 100 mM KPO4 buffer (pH 7.0), 1 mM MgSO4, 0.5 mM thiamine diphosphate, at pH 7.0 and 30°C); Saccharomyces cerevisiae [Kneen 2011]
- 1.7 s-1 for 5-phenyl-2-oxopentanoic acid (in 10 mM MES, 2.5 mM MgSO4, 0.1 mM thiamine diphosphate, 0.35 mM NADH, and 0.125 units alcohol dehydrogenase, at pH 6.5 and 30°C); Azospirillum brasilense [Spaepen 2007]
- 10 s-1 for 4-methyl-2-oxopentanoic acid (wild type enzyme, in 100 mM KPO4 buffer (pH 7.0), 1 mM MgSO4, 0.5 mM thiamine diphosphate, at pH 7.0 and 30°C); Saccharomyces cerevisiae [Kneen 2011]
- 11 s-1 for 3-methyl-2-oxopentanoic acid (wild type enzyme, in 100 mM KPO4 buffer (pH 7.0), 1 mM MgSO4, 0.5 mM thiamine diphosphate, at pH 7.0 and 30°C); Saccharomyces cerevisiae [Kneen 2011]
- 11 s-1 for 4-hydroxyphenylpyruvate (wild type enzyme, in 100 mM KPO4 buffer (pH 7.0), 1 mM MgSO4, 0.5 mM thiamine diphosphate, at pH 7.0 and 30°C); Saccharomyces cerevisiae [Kneen 2011]
- 19 s-1 for 3-methyl-2-oxobutanoic acid (wild type enzyme, in 100 mM KPO4 buffer (pH 7.0), 1 mM MgSO4, 0.5 mM thiamine diphosphate, at pH 7.0 and 30°C); Saccharomyces cerevisiae [Kneen 2011]
- 2 s-1 for 2-oxopentanoic acid (mutant enzyme Q448W, in 100 mM KPO4 buffer (pH 7.0), 1 mM MgSO4, 0.5 mM thiamine diphosphate, at pH 7.0 and 30°C); Saccharomyces cerevisiae [Kneen 2011]
- 2.1 s-1 for 2-oxopentanoic acid (mutant enzyme I335Y, in 100 mM KPO4 buffer (pH 7.0), 1 mM MgSO4, 0.5 mM thiamine diphosphate, at pH 7.0 and 30°C); Saccharomyces cerevisiae [Kneen 2011]
- 2.2 s-1 for 2-oxobutanoic acid (mutant enzyme Q448W, in 100 mM KPO4 buffer (pH 7.0), 1 mM MgSO4, 0.5 mM thiamine diphosphate, at pH 7.0 and 30°C); Saccharomyces cerevisiae [Kneen 2011]
- 20 s-1 for phenylpyruvate (wild type enzyme, in 100 mM KPO4 buffer (pH 7.0), 1 mM MgSO4, 0.5 mM thiamine diphosphate, at pH 7.0 and 30°C); Saccharomyces cerevisiae [Kneen 2011]
- 3.3 s-1 for 2-oxohexanoic acid (mutant enzyme I335Y, in 100 mM KPO4 buffer (pH 7.0), 1 mM MgSO4, 0.5 mM thiamine diphosphate, at pH 7.0 and 30°C); Saccharomyces cerevisiae [Kneen 2011]
- 3.9 s-1 for 2-oxobutanoic acid (wild type enzyme, in 100 mM KPO4 buffer (pH 7.0), 1 mM MgSO4, 0.5 mM thiamine diphosphate, at pH 7.0 and 30°C); Saccharomyces cerevisiae [Kneen 2011]
- 4.8 s-1 for phenylpyruvate (mutant enzyme Q448W, in 100 mM KPO4 buffer (pH 7.0), 1 mM MgSO4, 0.5 mM thiamine diphosphate, at pH 7.0 and 30°C); Saccharomyces cerevisiae [Kneen 2011]
- 5.2 s-1 for 2-oxopentanoic acid (wild type enzyme, in 100 mM KPO4 buffer (pH 7.0), 1 mM MgSO4, 0.5 mM thiamine diphosphate, at pH 7.0 and 30°C); Saccharomyces cerevisiae [Kneen 2011]
- 5.4 s-1 for Indole-3-pyruvate (wild type enzyme, in 100 mM KPO4 buffer (pH 7.0), 1 mM MgSO4, 0.5 mM thiamine diphosphate, at pH 7.0 and 30°C); Saccharomyces cerevisiae [Kneen 2011]
- 5.56 s-1 for phenylpyruvate (in 10 mM MES, 2.5 mM MgSO4, 0.1 mM thiamine diphosphate, 0.35 mM NADH, and 0.125 units alcohol dehydrogenase, at pH 6.5 and 30°C); Azospirillum brasilense [Spaepen 2007]
- 7.7 s-1 for 4-methylthio-2-oxobutanoic acid (wild type enzyme, in 100 mM KPO4 buffer (pH 7.0), 1 mM MgSO4, 0.5 mM thiamine diphosphate, at pH 7.0 and 30°C); Saccharomyces cerevisiae [Kneen 2011]
- 8.8 s-1 for 2-oxohexanoic acid (wild type enzyme, in 100 mM KPO4 buffer (pH 7.0), 1 mM MgSO4, 0.5 mM thiamine diphosphate, at pH 7.0 and 30°C); Saccharomyces cerevisiae [Kneen 2011]
- 8.8 s-1 for phenylpyruvate (mutant enzyme E545L, in 100 mM KPO4 buffer (pH 7.0), 1 mM MgSO4, 0.5 mM thiamine diphosphate, at pH 7.0 and 30°C); Saccharomyces cerevisiae [Kneen 2011]
- for phenylpyruvate (in 10 mM MES, 2.5 mM MgSO4, 0.1 mM thiamine diphosphate, 0.35 mM NADH, and 0.125 units alcohol dehydrogenase, at pH 6.5 and 30°C); Azospirillum brasilense [Spaepen 2007]

kcat/KM:
- 0.003 mM-1 s-1 for Pyruvic acid (mutant enzyme I335Y, in 100 mM KPO4 buffer (pH 7.0), 1 mM MgSO4, 0.5 mM thiamine diphosphate, at pH 7.0 and 30°C); Saccharomyces cerevisiae [Kneen 2011]
- 0.0058 mM-1 s-1 for phenylpyruvate (allosteric enzyme, Hill coefficient 4.7, pH 7.5, temperature not specified in the publication); Streptomyces virginiae [Xu 2017]
- 0.007 mM-1 s-1 for 2-oxobutanoic acid (mutant enzyme M624W, in 100 mM KPO4 buffer (pH 7.0), 1 mM MgSO4, 0.5 mM thiamine diphosphate, at pH 7.0 and 30°C); Saccharomyces cerevisiae [Kneen 2011]
- 0.009 mM-1 s-1 for 2-oxobutanoic acid (mutant enzyme I335Y, in 100 mM KPO4 buffer (pH 7.0), 1 mM MgSO4, 0.5 mM thiamine diphosphate, at pH 7.0 and 30°C); Saccharomyces cerevisiae [Kneen 2011]
- 0.027 mM-1 s-1 for Pyruvic acid (mutant enzyme I335Y/M624W, in 100 mM KPO4 buffer (pH 7.0), 1 mM MgSO4, 0.5 mM thiamine diphosphate, at pH 7.0 and 30°C); Saccharomyces cerevisiae [Kneen 2011]
- 0.03 mM-1 s-1 for phenylpyruvate (mutant enzyme I335Y/M624W, in 100 mM KPO4 buffer (pH 7.0), 1 mM MgSO4, 0.5 mM thiamine diphosphate, at pH 7.0 and 30°C); Saccharomyces cerevisiae [Kneen 2011]
- 0.035 mM-1 s-1 for Pyruvic acid (wild type enzyme, in 100 mM KPO4 buffer (pH 7.0), 1 mM MgSO4, 0.5 mM thiamine diphosphate, at pH 7.0 and 30°C); Saccharomyces cerevisiae [Kneen 2011]
- 0.06 mM-1 s-1 for Pyruvic acid (mutant enzyme Q448W, in 100 mM KPO4 buffer (pH 7.0), 1 mM MgSO4, 0.5 mM thiamine diphosphate, at pH 7.0 and 30°C); Saccharomyces cerevisiae [Kneen 2011]
- 0.07 mM-1 s-1 for Pyruvic acid (mutant enzyme M624W, in 100 mM KPO4 buffer (pH 7.0), 1 mM MgSO4, 0.5 mM thiamine diphosphate, at pH 7.0 and 30°C); Saccharomyces cerevisiae [Kneen 2011]
- 0.315 mM-1 s-1 for 2-oxobutanoic acid (mutant enzyme Q448W, in 100 mM KPO4 buffer (pH 7.0), 1 mM MgSO4, 0.5 mM thiamine diphosphate, at pH 7.0 and 30°C); Saccharomyces cerevisiae [Kneen 2011]
- 0.35 mM-1 s-1 for benzoylformic acid (wild type enzyme, in 100 mM KPO4 buffer (pH 7.0), 1 mM MgSO4, 0.5 mM thiamine diphosphate, at pH 7.0 and 30°C); Saccharomyces cerevisiae [Kneen 2011]
- 0.4 mM-1 s-1 for 2-oxopentanoic acid (mutant enzyme I335Y/M624W, in 100 mM KPO4 buffer (pH 7.0), 1 mM MgSO4, 0.5 mM thiamine diphosphate, at pH 7.0 and 30°C); Saccharomyces cerevisiae [Kneen 2011]
- 0.42 mM-1 s-1 for 2-oxohexanoic acid (mutant enzyme I335Y/M624W, in 100 mM KPO4 buffer (pH 7.0), 1 mM MgSO4, 0.5 mM thiamine diphosphate, at pH 7.0 and 30°C); Saccharomyces cerevisiae [Kneen 2011]
- 0.52 mM-1 s-1 for 2-oxobutanoic acid (wild type enzyme, in 100 mM KPO4 buffer (pH 7.0), 1 mM MgSO4, 0.5 mM thiamine diphosphate, at pH 7.0 and 30°C); Saccharomyces cerevisiae [Kneen 2011]
- 1.1 mM-1 s-1 for phenylpyruvate (mutant enzyme I335Y, in 100 mM KPO4 buffer (pH 7.0), 1 mM MgSO4, 0.5 mM thiamine diphosphate, at pH 7.0 and 30°C); Saccharomyces cerevisiae [Kneen 2011]
- 11 mM-1 s-1 for 4-methyl-2-oxopentanoic acid (wild type enzyme, in 100 mM KPO4 buffer (pH 7.0), 1 mM MgSO4, 0.5 mM thiamine diphosphate, at pH 7.0 and 30°C); Saccharomyces cerevisiae [Kneen 2011]
- 12 mM-1 s-1 for 4-methylthio-2-oxobutanoic acid (wild type enzyme, in 100 mM KPO4 buffer (pH 7.0), 1 mM MgSO4, 0.5 mM thiamine diphosphate, at pH 7.0 and 30°C); Saccharomyces cerevisiae [Kneen 2011]
- 125 mM-1 s-1 for 4-hydroxyphenylpyruvate (wild type enzyme, in 100 mM KPO4 buffer (pH 7.0), 1 mM MgSO4, 0.5 mM thiamine diphosphate, at pH 7.0 and 30°C); Saccharomyces cerevisiae [Kneen 2011]
- 13 mM-1 s-1 for 2-oxohexanoic acid (wild type enzyme, in 100 mM KPO4 buffer (pH 7.0), 1 mM MgSO4, 0.5 mM thiamine diphosphate, at pH 7.0 and 30°C); Saccharomyces cerevisiae [Kneen 2011]
- 19 mM-1 s-1 for 2-oxo-4-phenylbutanoic acid (wild type enzyme, in 100 mM KPO4 buffer (pH 7.0), 1 mM MgSO4, 0.5 mM thiamine diphosphate, at pH 7.0 and 30°C); Saccharomyces cerevisiae [Kneen 2011]
- 2.1 mM-1 s-1 for 2-oxopentanoic acid (mutant enzyme M624W, in 100 mM KPO4 buffer (pH 7.0), 1 mM MgSO4, 0.5 mM thiamine diphosphate, at pH 7.0 and 30°C); Saccharomyces cerevisiae [Kneen 2011]
- 2.2 mM-1 s-1 for 3-methyl-2-oxobutanoic acid (wild type enzyme, in 100 mM KPO4 buffer (pH 7.0), 1 mM MgSO4, 0.5 mM thiamine diphosphate, at pH 7.0 and 30°C); Saccharomyces cerevisiae [Kneen 2011]
- 2.5 mM-1 s-1 for 2-oxopentanoic acid (wild type enzyme, in 100 mM KPO4 buffer (pH 7.0), 1 mM MgSO4, 0.5 mM thiamine diphosphate, at pH 7.0 and 30°C); Saccharomyces cerevisiae [Kneen 2011]
- 2.8 mM-1 s-1 for 2-oxohexanoic acid (mutant enzyme Q448W, in 100 mM KPO4 buffer (pH 7.0), 1 mM MgSO4, 0.5 mM thiamine diphosphate, at pH 7.0 and 30°C); Saccharomyces cerevisiae [Kneen 2011]
- 200 mM-1 s-1 for Indole-3-pyruvate (wild type enzyme, in 100 mM KPO4 buffer (pH 7.0), 1 mM MgSO4, 0.5 mM thiamine diphosphate, at pH 7.0 and 30°C); Saccharomyces cerevisiae [Kneen 2011]
- 200 mM-1 s-1 for phenylpyruvate (wild type enzyme, in 100 mM KPO4 buffer (pH 7.0), 1 mM MgSO4, 0.5 mM thiamine diphosphate, at pH 7.0 and 30°C); Saccharomyces cerevisiae [Kneen 2011]
- 3.4 mM-1 s-1 for 2-oxopentanoic acid (mutant enzyme I335Y, in 100 mM KPO4 buffer (pH 7.0), 1 mM MgSO4, 0.5 mM thiamine diphosphate, at pH 7.0 and 30°C); Saccharomyces cerevisiae [Kneen 2011]
- 3.5 mM-1 s-1 for 3-methyl-2-oxopentanoic acid (wild type enzyme, in 100 mM KPO4 buffer (pH 7.0), 1 mM MgSO4, 0.5 mM thiamine diphosphate, at pH 7.0 and 30°C); Saccharomyces cerevisiae [Kneen 2011]
- 3.7 mM-1 s-1 for 2-oxopentanoic acid (mutant enzyme Q448W, in 100 mM KPO4 buffer (pH 7.0), 1 mM MgSO4, 0.5 mM thiamine diphosphate, at pH 7.0 and 30°C); Saccharomyces cerevisiae [Kneen 2011]
- 5.8 mM-1 s-1 for 2-oxohexanoic acid (mutant enzyme M624W, in 100 mM KPO4 buffer (pH 7.0), 1 mM MgSO4, 0.5 mM thiamine diphosphate, at pH 7.0 and 30°C); Saccharomyces cerevisiae [Kneen 2011]
- 6 mM-1 s-1 for 2-oxohexanoic acid (mutant enzyme I335Y, in 100 mM KPO4 buffer (pH 7.0), 1 mM MgSO4, 0.5 mM thiamine diphosphate, at pH 7.0 and 30°C); Saccharomyces cerevisiae [Kneen 2011]

References:
[De Boer 1988] De Boer, L.; Harder, W.; Dijkhuizen, L. Phenylalanine and tyrosine metabolism in the facultative methylotroph Nocardia sp. 239 (1988), Arch. Microbiol., 149, 459-465.
[Lee C.W.; Desmazeaud 1986] Lee C.W.; Desmazeaud, M.J. Evaluation of the contribution of the tyrosine pathway to the catabolism of phenylalanine in Brevibacterium linens 47 (1986), FEMS Microbiol. Lett., 33, 95-98.
[Barrowman 1985] Barrowman, M.M.; Fewson, C.A. Phenylglyoxylate decarboxylase and phenylpyruvate decarboxylase from Acinetobacter calcoaceticus (1985), Curr. Microbiol., 12, 235-240.
[Kishore 1976] Kishore, G.; Sugumaran, M.; Vaidyanathan, C.S. Metabolism of DL-(+/-)-phenylalanine by Aspergillus niger (1976), J. Bacteriol., 128, 182-191.
[Gopalakrishna 1976] Gopalakrishna, Y.; Narayanan, T.K.; Rao, G.R. Biosynthesis of beta-phenethyl alcohol in Candida guilliermondii (1976), Biochem. Biophys. Res. Commun., 69, 417-422.
[Fujioka 1970] Fujioka, M.; Morino, Y.; Wada, H. Metabolism of phenylalanine. (Achromobacter eurydice) (1970), Methods Enzymol., 17, 585-596.
[Asakawa 1968] Asakawa, T.; Wada, H.; Yamano, T. Enzymatic conversion of phenylpyruvate to phenylacetate (1968), Biochim. Biophys. Acta, 170, 375-391.
[Vuralhan 2003] Vuralhan, Z.; Morais, M.A.; Tai, S.L.; Piper, M.D.; Pronk, J.T. Identification and characterization of phenylpyruvate decarboxylase genes in Saccharomyces cerevisiae (2003), Appl. Environ. Microbiol., 69, 4534-4541.
[Guo 1999] Guo, Z.; Goswami, A.; Mirfakhrae, K.D.; Patel, R.N. Asymmetric acyloin condensation catalyzed by phenylpyruvate decarboxylase (1999), Tetrahedron, 10, 4667-4675.
[Guo 2001] Guo, Z.; Goswami, A.; Nanduri, V.B.; Patel, R.N. Asymmetric acyloin condensation catalysed by phenylpyruvate decarboxylase. Part 2: Substrate specificity and purification of the enzyme (2001), Tetrahedron, 12, 571-577.
[Versees 2007a] Versees, W.; Spaepen, S.; Vanderleyden, J.; Steyaert, J. The crystal structure of phenylpyruvate decarboxylase from Azospirillum brasilense at 1.5 A resolution. Implications for its catalytic and regulatory mechanism (2007), FEBS J., 274, 2363-2375.
[Spaepen 2007] Spaepen, S.; Versees, W.; Gocke, D.; Pohl, M.; Steyaert, J.; Vanderleyden, J. Characterization of phenylpyruvate decarboxylase, involved in auxin production of Azospirillum brasilense (2007), J. Bacteriol., 189, 7626-7633.
[Versees 2007b] Versees, W.; Spaepen, S.; Wood, M.D.; Leeper, F.J.; Vanderleyden, J.; Steyaert, J. Molecular mechanism of allosteric substrate activation in a thiamine diphosphate-dependent decarboxylase (2007), J. Biol. Chem., 282, 35269-35278.
[Hwang 2008] Hwang, J.Y.; Park, J.; Seo, J.H.; Cha, M.; Cho, B.K.; Kim, J.; Kim, B.G. Simultaneous synthesis of 2-phenylethanol and L-homophenylalanine using aromatic transaminase with yeast Ehrlich pathway (2008), Biotechnol. Bioeng., 102, 1323-1329.
[Kneen 2011] Kneen, M.; Stan, R.; Yep, A.; Tyler, R.; Saehuan, C.; McLeish, M. Characterization of a thiamin diphosphate-dependent phenylpyruvate decarboxylase from Saccharomyces cerevisiae (2011), FEBS J., 278, 1842-1853.
[Kochar 2011] Kochar, M.; Upadhyay, A.; Srivastava, S. Indole-3-acetic acid biosynthesis in the biocontrol strain Pseudomonas fluorescens Psd and plant growth regulation by hormone overexpression (2011), Res. Microbiol., 162, 426-435.
[Kang 2014] Kang, Z.; Zhang, C.; Du, G.; Chen, J. Metabolic engineering of Escherichia coli for production of 2-phenylethanol from renewable glucose (2014), Appl. Biochem. Biotechnol., 172, 2012-2021.
[Veiga 2012] Veiga, T.; Solis-Escalante, D.; Romagnoli, G.; ten Pierick, A.; Hanemaaijer, M.; Deshmukh, A.T.; Deshmuhk, A.; Wahl, A.; Pronk, J.T.; Daran, J.M. Resolving phenylalanine metabolism sheds light on natural synthesis of penicillin G in Penicillium chrysogenum (2012), Eukaryot. Cell, 11, 238-249.
[de Souza Liberal 2012] de Souza Liberal, A.T.; Carazzolle, M.F.; Pereira, G.A.; Simoes, D.A.; de Morais, M.A. The yeast Dekkera bruxellensis genome contains two orthologs of the ARO10 gene encoding for phenylpyruvate decarboxylase (2012), World J. Microbiol. Biotechnol., 28, 2473-2478.
[Xu 2017] Xu, X.; Wang, C.; Chen, J.; Yang, S. Streptomyces virginiae PPDC is a new type of phenylpyruvate decarboxylase composed of two subunits (2017), ACS Chem. Biol., 12, 2008-2014 .
[Kim 2014] Kim, T.; Lee, S.; Oh, M. Biosynthesis of 2-phenylethanol from glucose with genetically engineered Kluyveromyces marxianus (2014), Enzyme Microb. Technol., 61-62, 44-47 .
[Masuo 2015] Masuo, S.; Osada, L.; Zhou, S.; Fujita, T.; Takaya, N. Aspergillus oryzae pathways that convert phenylalanine into the flavor volatile 2-phenylethanol (2015), Fungal Genet. Biol., 77, 22-30 .